Copper Sulfate
Salmo salar, Comparative Toxicogenomics Database, MeSH D019327

Copper Sulfate affects the expression of mRNA:
- ATP7A, BCLX, CASP3, CASP6, CAT, CCS, COX-2, FADSD6, HMOX1A, MMP13, MTA, NF2L2, SOD2 (PMID 26368670)

Copper Sulfate results in increased expression of mRNA:
- APP, CYP1A, ESR1, PPARA, PPARG (PMID 26368670)

Copper Sulfate results in decreased expression of mRNA:
- SOD1 (PMID 26368670)

Interactions in context:
- Copper Sulfate promotes the reaction [diallyldimethylammonium chloride affects the expression of SOD2 mRNA] (PMID 26368670)
- diallyldimethylammonium chloride promotes the reaction [Copper Sulfate affects the expression of SOD2 mRNA] (PMID 26368670)

Effects on cell and tissue processes:
- Copper Sulfate results in increased positive regulation of cell death, in Hepatocytes, Cells, Cultured (PMID 26368670)
